Pathway figure: Scheme for arginase catabolism of L-arginine to L-ornithine/urea or L-citrulline/NO, production of polyamines and anabolism and catabolism of proline
Paper: Arginase: an old enzyme with new tricks. Ruth B. Caldwell, et al. Trends Pharmacol Sci. ;36(6):395-405. PMC4461463, F1
Automatic matches of the figure's words to Homo sapiens gene names (unchecked): OAT, OTC, ASL

Caption: Scheme for arginase catabolism of L-arginine to L-ornithine/urea or L-citrulline/NO, production of polyamines and anabolism and catabolism of proline. Also shown are the pathway for synthesis of L-arginine from L-glutamine, the reversible pathway between L-ornithine and L-glutamine, and the recycling of L-citrulline into L-arginine. Abbreviations: ASL, aminosuccinate lyase; ASS, aminosuccinate synthase; NOS, nitric oxide synthase; OAT; ornithine aminotransferase; ODC, ornithine decarboxylase; OTC, ornithine transcarbamylase. Arginase (bottom, left) is the final enzyme in the urea cycle within the liver, which restarts the cycle through the synthesis of L-citrulline from carbamoyl-phosphate (1) and L-ornithine (2) by OTC (center). It should be noted that that these reactions do not all occur within any given cell. In particular, the urea cycle is independent of the other reactions; i.e., L-arginine produced within the urea cycle is not a substrate for NOS and L-ornithine produced within the urea cycle is not a substrate for OAT or ODC
